saprolmycin E biosynthetic gene cluster from Streptomyces sp. TK08046 (MIBiG BGC0001384)

Organism: Streptomyces sp. TK08046 (NCBI taxon 1112731)
Biosynthetic class: PKS
Locus: LC131463.1
Annotation: completeness unknown, quality questionable.

Compounds
- saprolmycin E: C43H48O16, 820.2942 Da; SMILES C[C@@H]1OC(CC[C@@H]1O[C@@H]1O[C@@H](C)C(=O)C=C1)O[C@@H]1[C@@H](C)O[C@H](C[C@H]1O)C1=C(O)C2=C(C=C1)C(=O)C1=C(C=C[C@]3(O)C[C@@](C)(CC(=O)[C@]13O)O[C@@H]1O[C@@H](C)C(=O)C=C1)C2=O; bioactivity: antifungal, antioomycete; database ids npatlas:NPA013794, pubchem:102200780

Genes, in cluster order
- spr1 (BAV16989.1): putative acyltransferase. predicted role: biosynthetic, additional; domain order PKS_AT - PP-binding
- sprR1 (BAV16990.1): putative transcriptional regulatory protein. predicted role: regulatory
- spr2 (BAV16991.1): putative MFS transporter. predicted role: transport
- spr3 (BAV16992.1): putative oxidoreductase. predicted role: biosynthetic, additional
- spr4 (BAV16993.1): putative transporter. predicted role: transport
- spr5 (BAV16994.1): putative FMN reductase
- sprR2 (BAV16995.1): putative tetR-family regulatory protein. predicted role: regulatory
- sprA (BAV16996.1): hypothetical protein
- sprB (BAV16997.1): putative oxygenase. predicted role: biosynthetic, additional
- sprC (BAV16998.1): putative cyclase. predicted role: biosynthetic, additional
- sprD (BAV16999.1): putative ketosynthase. predicted role: biosynthetic; domain order PKS_KS(Iterative-KS)
- sprE (BAV17000.1): putative chain length determinant factor. predicted role: biosynthetic; domain order PKS_KS(Iterative-KS)
- sprF (BAV17001.1): putative acyl carrier protein. predicted role: biosynthetic, additional; domain order ACP
- sprG (BAV17002.1): putative ketoreductase. predicted role: biosynthetic, additional; domain order PKS_KR
- sprH (BAV17003.1): putative aromatase. predicted role: biosynthetic, additional; domain order Polyketide_cyc2 - Polyketide_cyc2
- sprI (BAV17004.1): putative oxygenase-reductase. predicted role: biosynthetic, additional; domain order PKS_KR
- sprJ (BAV17005.1): putative transporter. predicted role: transport
- sprGT1 (BAV17006.1): putative O-glycosyltransferase. predicted role: biosynthetic; domains MGT
- sprGT2 (BAV17007.1): putative O-glycosyltransferase. predicted role: biosynthetic; domains MGT
- sprK (BAV17008.1): putative NDP-hexose 3,5-epimerase. predicted role: biosynthetic, additional; domains dTDP_sugar_isom
- sprGT3 (BAV17009.1): putative C-glycosyltransferase. predicted role: biosynthetic; domains MGT
- sprL (BAV17010.1): dNDP-glucose synthase. predicted role: biosynthetic, additional; domains NTP_transf_3
- sprM (BAV17011.1): putative dTDP-glucose 4,6 dehydratase. predicted role: biosynthetic, additional; domain order NAD_binding_4
- sprN (BAV17012.1): NDP-hexose 4-ketoreductase. predicted role: biosynthetic, additional; domains RmlD_sub_bind
- sprO (BAV17013.1): putative NDP-hexose dehydratase. predicted role: biosynthetic, additional; domains DegT_DnrJ_EryC1
- sprP (BAV17014.1): putative NDP-hexose 4-ketoreductase. predicted role: biosynthetic, additional; domains RmlD_sub_bind
- sprQ (BAV17015.1): hypothetical protein
- sprR (BAV17016.1): putative NDP-hexose 2,3-dehydratase
- sprS (BAV17017.1): putative NDP-hexose 3-ketoreductase. predicted role: biosynthetic, additional
- sprT (BAV17018.1): putative phosphopantetheine transferase. predicted role: biosynthetic, additional; domain order ACPS
- sprU (BAV17019.1): putative methylmalonyl-CoA carboxyltransferase. predicted role: biosynthetic, additional
- sprX (BAV17020.1): putative oxidoreductase
- sprY (BAV17021.1): putative FAD/FMN-containing dehydrogenase. predicted role: biosynthetic, additional
- sprZ (BAV17022.1): hypothetical protein
- sprR3 (BAV17023.1): putative transcriptional regulator. predicted role: regulatory
- spr6 (BAV17024.1): putative oxidoreductase

References: PMID 27316537